Published model iCR744: Terpenoid backbone biosynthesis
Organism: an organism that the file does not name
1 reaction and 2 genes.
The model file names no subsystems; reactions are grouped by the subsystem or pathway that their identifiers have in BiGG, VMH, KEGG or MetaCyc, so a group may be only a fragment of its pathway.

1. hydroxymethylglutaryl-CoA lyase (HMGL), EC 4.1.3.4
   hmgcoa => acac + accoa  (cytoplasm)
   Genes: Rfer_3824 or Rfer_4199

Genes: Rfer_3824, Rfer_4199